Relations of Homo sapiens PDF in Comparative Toxicogenomics Database, through Pathway Commons

PDF is affected by 5-fluorouracil [PMID 16510598]; Arsenic [PMID 25304211]; N(alpha)-methyl-L-tryptophan [PMID 31054353]; amiodarone [PMID 19774075]; aristolochic acid A [PMID 33212167]; arsenite(3-) [PMID 23974009]; benzo[a]pyrene [PMID 27901495]; dioxygen [PMID 26516004]; oxaliplatin [PMID 16510598]; sunitinib [PMID 31533062]; urethane [PMID 28818685].